Activation of the AP-1 family of transcription factors

Organism: Homo sapiens
Source: Reactome R-HSA-450341

Activator protein-1 (AP-1) is a collective term referring to a group of transcription factors that bind to promoters of target genes in a sequence-specific manner. AP-1 family consists of hetero- and homodimers of bZIP (basic region leucine zipper) proteins, mainly of Jun-Jun, Jun-Fos or Jun-ATF.
AP-1 members are involved in the regulation of a number of cellular processes including cell growth, proliferation, survival, apoptosis, differentiation, cell migration. The ability of a single transcription factor to determine a cell fate critically depends on the relative abundance of AP-1 subunits, the composition of AP-1 dimers, the quality of stimulus, the cell type, the co-factor assembly.
AP-1 activity is regulated on multiple levels; transcriptional, translational and post-translational control mechanisms contribute to the balanced production of AP-1 proteins and their functions. Briefly, regulation occurs through:
effects on jun, fos, atf gene transcription and mRNA turnover.
AP-1 protein members turnover.
post-translational modifications of AP-1 proteins that modulate their transactivation potential (effect of protein kinases or phosphatases).
interactions with other transcription factors that can either induce or interfere with AP-1 activity.
Evidence (PubMed): 7622446, 9069263, 15564374, 19167516

Parent pathway: MAPK targets/ Nuclear events mediated by MAP kinases

Steps in order:

Step 1: c-FOS activation by phospho ERK1/2
FOS + 4 ATP -> phosphorylated c-FOS + 4 ADP
Location: nucleoplasm
Enzyme or catalyst: p-T,Y MAPK dimers, protein serine/threonine kinase activity (EC 2.7.11.-)
The Fos proteins(c-Fos, FosB, Fra1 and Fra2), which cannot homodimerize, form stable heterodimers with Jun proteins and thereby enhance their DNA binding activity.
On activation of the MAPK pathway, Ser-374 of Fos is phosphorylated by ERK1/2 and Ser-362 is phosphorylated by RSK1/2, the latter kinases being activated by ERK1/2. If stimulation of the MAPK pathway is sufficiently sustained, ERK1/2 can dock on an upstream FTYP amino acid motif, called the DEF domain (docking site for ERKs, FXFP), and phosphorylate Thr-331 and Thr-325.
Phosphorylation at specific sites enhances the transactivating potential of several AP-1 proteins, including Jun and Fos, without having any effect on their DNA binding activities. Thus, phosphorylation of Ser-362 and Ser-374 stabilizes c-Fos but has no demonstrated role in the control of transcriptional activity. On the contrary, phosphorylation of Thr-325 and Thr-331 enhances c-Fos transcriptional activity but has no demonstrated effect on protein turnover.
Where:
  phosphorylated c-FOS: with O-phospho-L-serine at 362, O-phospho-L-serine at 374, O-phospho-L-threonine at 325, O-phospho-L-threonine at 331
  p-T,Y MAPK dimers = any of phospho-ERK-1 dimer, p-Y185,Y187 MAPK1 dimer
  phospho-ERK-1 dimer = complex of 2 p-T202,Y204-MAPK3
  p-T202,Y204-MAPK3: with O-phospho-L-threonine at 202, O4'-phospho-L-tyrosine at 204
  p-Y185,Y187 MAPK1 dimer = complex of 2 p-T185,Y187-MAPK1
  p-T185,Y187-MAPK1: with O-phospho-L-threonine at 185, O4'-phospho-L-tyrosine at 187
Evidence (PubMed): 7588633, 12134156
Follows, from another pathway: Phosphorylated MAPKs translocate into the nucleus (in RAF/MAP kinase cascade)
Leads to: step 5

Step 2: Phosphorylated MAPKs phosphorylate ATF-2
2 ATP + ATF2 -> 2 ADP + p-T69,T71-ATF2
Location: nucleoplasm
Enzyme or catalyst: Activated MAPK kinases ERK1/2, JNK, p38, protein serine/threonine kinase activity (EC 2.7.11.-)
At the beginning of this reaction, 1 molecule of 'ATP', and 1 molecule of 'ATF-2' are present. At the end of this reaction, 1 molecule of 'ADP', and 1 molecule of 'ATF-2-P' are present.
This reaction is mediated by the 'protein kinase activity' of 'MAPK1-P'.
the Raf–MEK–ERK pathway induces phosphorylation of ATF2 Thr71, whereas subsequent ATF2 Thr69 phosphorylation requires the Ral–RalGDS–Src–p38 pathway. Cooperation between ERK and p38 was found to be essential for ATF2 activation by these mitogens; the activity of p38 and JNK/SAPK in growth factor-stimulated fibroblasts is insufficient to phosphorylate ATF2 Thr71 or Thr69 + 71 significantly by themselves, while ERK cannot dual phosphorylate ATF2 Thr69 + 71 efficiently.
Where:
  p-T69,T71-ATF2: with O-phospho-L-threonine at 71, O-phospho-L-threonine at 69
  Activated MAPK kinases ERK1/2, JNK, p38 = any of p-MAPK11/p-MAPK14, Phosphorylated JNKs: MAPK8, MAPK9, MAPK10, p-T202,Y204-MAPK3, p-T185,Y187-MAPK1
  p-MAPK11/p-MAPK14 = any of p-MAPK11-1, p-T180,Y182-MAPK14
  p-MAPK11-1: with O-phospho-L-threonine at 180, O4'-phospho-L-tyrosine at 182
  p-T180,Y182-MAPK14: with O-phospho-L-threonine at 180, O4'-phospho-L-tyrosine at 182
  Phosphorylated JNKs: MAPK8, MAPK9, MAPK10 = any of p-T,Y-MAPK8, p-T183,Y185-MAPK9, p-T221,Y223-MAPK10
  p-T,Y-MAPK8: with O-phospho-L-threonine, O4'-phospho-L-tyrosine
  p-T183,Y185-MAPK9: with O-phospho-L-threonine at 183, O4'-phospho-L-tyrosine at 185
  p-T221,Y223-MAPK10: with O-phospho-L-threonine at 221, O4'-phospho-L-tyrosine at 223
Evidence (PubMed): 19647037, 12110590, 10878576
Follows, from another pathway: Activated human JNKs migrate to nucleoplasm (in JNK (c-Jun kinases) phosphorylation and activation mediated by activated human TAK1); Activated human MKK3/MKK6 phosphorylates p38 MAPK complexed with MAPKAPK2 or MAPKAPK3 (in activated TAK1 mediates p38 MAPK activation); Phosphorylated MAPKs translocate into the nucleus (in RAF/MAP kinase cascade)
Leads to: step 4
Leads on, in another pathway, to: p-T69,T71-ATF2 binds PTEN gene promoter (in Regulation of PTEN gene transcription)

Step 3: Activated JNKs phosphorylate c-JUN
JUN + 2 ATP -> 2 ADP + p-S63,S73-JUN
Location: nucleoplasm
Enzyme or catalyst: Phosphorylated JNKs: MAPK8, MAPK9, MAPK10, JUN kinase activity (EC 2.7.11.24)
JNK (c-Jun N-terminal Kinase) phosphorylates several transcription factors including c-Jun after translocation to the nucleus.
Where:
  p-S63,S73-JUN: with O-phospho-L-serine at 63, O-phospho-L-serine at 73
Evidence (PubMed): 10871633, 9561845, 18793328
Follows, from another pathway: Activated human JNKs migrate to nucleoplasm (in JNK (c-Jun kinases) phosphorylation and activation mediated by activated human TAK1)
Leads to: step 4, step 5

Step 4: Formation of Activated Protein 1 (AP-1) complex. ATF2/c-JUN heterodimer.
p-S63,S73-JUN + p-T69,T71-ATF2 -> p-2S-cJUN:p-2T-ATF2
Location: nucleoplasm
At the beginning of this reaction, 1 molecule of 'c-Jun-P', and 1 molecule of 'ATF-2-P' are present. At the end of this reaction, 1 molecule of 'AP-1' is present.
Where:
  p-2S-cJUN:p-2T-ATF2 = complex of p-S63,S73-JUN, p-T69,T71-ATF2
Evidence (PubMed): 9030721

Step 5: Formation of Activated Protein 1 (AP-1) complex. cFOS/c-JUN heterodimer.
phosphorylated c-FOS + p-S63,S73-JUN -> p-2S-cJUN:p-2S,2T-cFOS
Location: nucleoplasm
The bZIP domains of Jun and Fos form an X-shaped -helical structure, which binds to the palindromic AP-1 site (TGAGTCA) (Glover and Harrison, 1995).
Where:
  p-2S-cJUN:p-2S,2T-cFOS = complex of phosphorylated c-FOS, p-S63,S73-JUN
Evidence (PubMed): 9030721, 7816143
Leads on, in another pathway, to: AP-1 binding to CD274 gene (in Regulation of PD-L1(CD274) transcription); AP-1 transcription factor binds IL1A promoter (in Senescence-Associated Secretory Phenotype (SASP)); AP-1 transcription factor binds IGFBP7 promoter (in Senescence-Associated Secretory Phenotype (SASP)); ERK1/2-activated AP1 complex binds KDM6B promoter (in Oxidative Stress Induced Senescence)

Members (10): ATF2, FOS, JUN, MAPK1, MAPK10, MAPK11, MAPK14, MAPK3, MAPK8, MAPK9